verlukast
Brachionus koreanus, Comparative Toxicogenomics Database, MeSH C059141

Effects on cell and tissue processes:
- verlukast inhibits the reaction [[alachlor results in increased positive regulation of transporter activity] which results in increased ABC-type xenobiotic transporter activity], in Body Regions (PMID 29306793)
- verlukast inhibits the reaction [[Chlorpyrifos results in increased positive regulation of transporter activity] which results in increased ABC-type xenobiotic transporter activity], in Body Regions (PMID 29306793)
- verlukast inhibits the reaction [[Endosulfan results in increased positive regulation of transporter activity] which results in increased ABC-type xenobiotic transporter activity], in Body Regions (PMID 29306793)
- verlukast inhibits the reaction [[molinate results in increased positive regulation of transporter activity] which results in increased ABC-type xenobiotic transporter activity], in Body Regions (PMID 29306793)
- [Chlorpyrifos co-treated with verlukast] results in decreased multi-organism reproductive process (PMID 29306793)
- [Endosulfan co-treated with verlukast] results in decreased multi-organism reproductive process (PMID 29306793)
- verlukast promotes the reaction [molinate results in decreased multi-organism reproductive process] (PMID 29306793)
- verlukast inhibits the reaction [alachlor results in increased positive regulation of transporter activity], in Body Regions (PMID 29306793)
- verlukast inhibits the reaction [Chlorpyrifos results in increased positive regulation of transporter activity], in Body Regions (PMID 29306793)
- verlukast inhibits the reaction [Endosulfan results in increased positive regulation of transporter activity], in Body Regions (PMID 29306793)
- verlukast inhibits the reaction [molinate results in increased positive regulation of transporter activity], in Body Regions (PMID 29306793)
